Organism: Homo sapiens
Source: PhosphoSitePlus regulatory sites

Modified sites with a known effect (1):
- S37 phosphorylation: REYQQRNsPGVPTGA | function: molecular association, regulation | protein binding: KPNA1 (induced); TAP (disrupted) | PMID 26165940; 9753325

Protein: GOLGA2 (golgin A2)
Protein type: Cytoskeletal
UniProt: Q08379
